(-)-Vestitone <=> Medicarpin
KEGG reaction R06565

## Equation
(-)-Vestitone <=> Medicarpin

## Compounds
(-)-Vestitone (C00786, C16H14O5)
Medicarpin (C10503, C16H14O4)

## Substrate-product pairs
(-)-Vestitone / Medicarpin (RC01853)

## Comment
two-step reaction
vestitone reductase
7,2'-dihydroxy,4'-methoxyisoflavanol dehydratase
